D-threo-aldose 1-dehydrogenase
Rhea reaction RHEA:81515

Enzyme classification: EC 1.1.1.122, D-threo-aldose 1-dehydrogenase
Equation: L-fucose + NAD(+) = L-fucono-1,5-lactone + NADH + H(+)
Left side:
- L-fucose [L-fucopyranose]: CHEBI:2181; formula C6H12O5, charge 0; SMILES C[C@@H]1OC(O)[C@@H](O)[C@H](O)[C@@H]1O
- NAD(+) [NAD(1−)]: CHEBI:57540; formula C21H26N7O14P2, charge -1; SMILES NC(=O)c1ccc[n+]([C@@H]2O[C@H](COP(=O)([O-])OP(=O)([O-])OC[C@H]3O[C@@H](n4cnc5c(N)ncnc54)[C@H](O)[C@@H]3O)[C@@H](O)[C@H]2O)c1
Right side:
- L-fucono-1,5-lactone: CHEBI:81457; formula C6H10O5, charge 0; SMILES C[C@@H]1OC(=O)[C@@H](O)[C@H](O)[C@@H]1O
- NADH [NADH(2−)]: CHEBI:57945; formula C21H27N7O14P2, charge -2; SMILES NC(=O)C1=CN([C@@H]2O[C@H](COP(=O)([O-])OP(=O)([O-])OC[C@H]3O[C@@H](n4cnc5c(N)ncnc54)[C@H](O)[C@@H]3O)[C@@H](O)[C@H]2O)C=CC1
- H(+) [hydron]: CHEBI:15378; formula H, charge 1; SMILES [H+]
Reaction SMILES (left to right): C[C@@H]1OC(O)[C@@H](O)[C@H](O)[C@@H]1O.NC(=O)C1=CC=C[N+]([C@@H]2O[C@H](COP(=O)([O-])OP(=O)([O-])OC[C@H]3O[C@@H](N4C=NC5=C4N=CN=C5N)[C@H](O)[C@@H]3O)[C@@H](O)[C@H]2O)=C1>>C[C@@H]1OC(=O)[C@@H](O)[C@H](O)[C@@H]1O.NC(=O)C1=CN([C@@H]2O[C@H](COP(=O)([O-])OP(=O)([O-])OC[C@H]3O[C@@H](N4C=NC5=C4N=CN=C5N)[C@H](O)[C@@H]3O)[C@@H](O)[C@H]2O)C=CC1.[H+]
Status: approved, chemically balanced.
Gene Ontology function: GO:0047834 D-threo-aldose 1-dehydrogenase activity
Cross-references: MetaCyc RXN-23962; KEGG R08926
Specific form of: a D-threo-aldose + NAD(+) = a D-threo-aldono-1,5-lactone + NADH + H(+) (RHEA:19645)

Enzymes curated in Swiss-Prot (5 proteins, 5 organisms):
- Homo sapiens (Human): HSD17B14, L-fucose dehydrogenase (Q9BPX1; physiological direction left-to-right; experimental; PMID:38944119)
- Oryctolagus cuniculus (Rabbit): HSD17B14, L-fucose dehydrogenase (A0AAT9JA24; physiological direction left-to-right; experimental; PMID:38944119)
- Rattus norvegicus (Rat): Hsd17b14, L-fucose dehydrogenase (A0A8I6GJ95; physiological direction left-to-right; experimental; PMID:38944119)
- Bos taurus (Bovine): HSD17B14, L-fucose dehydrogenase (Q9MYP6; physiological direction left-to-right; by similarity)
- Mus musculus (Mouse): Hsd17b14, L-fucose dehydrogenase (E9Q3D4; physiological direction left-to-right; by similarity)

Literature: PMID:38944119
